UTP20: innate immunity interactions
Curated in InnateDB. Organism: Homo sapiens.

- EED physically associates with UTP20 (physical association). anti bait coimmunoprecipitation, epithelial cell, prostate gland, PMID 24457600